Regulator: OVOL1 (ovo like transcriptional repressor 1)
Organism: Homo sapiens
Source: CollecTRI2
Regulator class: DNA-binding transcription factor
Content: signed links from curated resources and from text mining of abstracts (ExTRI2); counts in brackets are statements of an increase or a decrease

Activated targets (11):
- CXCL10 (C-X-C motif chemokine ligand 10): ExTRI2; PMID 27765529
- FN1 (fibronectin 1): ExTRI2; PMID 27765529
- RUNX2 (RUNX family transcription factor 2): ExTRI2; PMID 30523637
- PTGS2 (prostaglandin-endoperoxide synthase 2): ExTRI2; PMID 27765529
- IVL (involucrin): ExTRI2 (2 up, 0 down); PMID 29866992
- FLG (filaggrin): ExTRI2 (10 up, 0 down); PMID 28703805, 28892018, 29866992, 29454536, 29972223, 32214018
- BMP2 (bone morphogenetic protein 2): ExTRI2 (2 up, 0 down); PMID 30523637
- BGLAP (bone gamma-carboxyglutamate protein): ExTRI2; PMID 30523637
- DLX5 (distal-less homeobox 5): ExTRI2; PMID 30523637
- ERVFRD-1 (endogenous retrovirus group FRD member 1, envelope): ExTRI2; PMID 29377304
- CXCL9 (C-X-C motif chemokine ligand 9): ExTRI2; PMID 27765529

Repressed targets (11):
- TGFBR1 (transforming growth factor beta receptor 1): ExTRI2; PMID 35484112
- MYC (MYC proto-oncogene, bHLH transcription factor): ExTRI2, NTNU Curated (0 up, 5 down); PMID 16636146, 26504231, 28339425, 22430804
- OVOL2 (ovo like zinc finger 2): ExTRI2, NTNU Curated (0 up, 6 down); PMID 17049212, 26873447, 28339425
- ASCL2 (achaete-scute family bHLH transcription factor 2): ExTRI2; PMID 26504231
- TP63 (tumor protein p63): ExTRI2; PMID 26504231
- ID2 (inhibitor of DNA binding 2): ExTRI2, NTNU Curated (0 up, 3 down); PMID 15716349
- ID1 (inhibitor of DNA binding 1): ExTRI2 (1 up, 1 down); PMID 26504231, 30523637
- OVOL1 (ovo like transcriptional repressor 1): GOA; PMID 17311813
- IL33 (interleukin 33): ExTRI2 (1 up, 4 down); PMID 32214018, 34461129
- MYB (MYB proto-oncogene, transcription factor): ExTRI2; PMID 17311813
- ZEB1 (zinc finger E-box binding homeobox 1): ExTRI2 (0 up, 4 down); PMID 31934116, 32106476

Targets with no sign in the literature, given a positive sign by the database's default rules (5):
- FST (follistatin): ExTRI2; PMID 25827793
- CXCL3 (C-X-C motif chemokine ligand 3): ExTRI2; PMID 34461129
- SFRP1 (secreted frizzled related protein 1): ExTRI2; PMID 25827793
- PCGF6 (polycomb group ring finger 6): ExTRI2; PMID 25591775
- ZIC2 (Zic family zinc finger 2): ExTRI2; PMID 27765529
